EC 2.1.1.119: 10-hydroxydihydrosanguinarine 10-O-methyltransferase (BRENDA)
Reaction: S-adenosyl-L-methionine + 10-Hydroxydihydrosanguinarine = S-adenosyl-L-homocysteine + dihydrochelirubine
Class: Transferases > Transferring one-carbon groups > Methyltransferases
Synonyms: 10-Hydroxydihydrosanguinarine-10-O-methyltransferase, Methyltransferase, 10-dihydroxydihydrosanguinarine O-
KEGG pathways: Biosynthesis of secondary metabolites; Isoquinoline alkaloid biosynthesis
MetaCyc pathways: sanguinarine and macarpine biosynthesis

Protein:
- Eschscholzia californica [De-Eknamkul 1992]

Natural substrates and products:
- S-adenosyl-L-methionine + 10-hydroxydihydrosanguinarine -> S-adenosyl-L-homocysteine + dihydrochelirubine (the enzyme is involved in benzophenanthridine alkaloid biosynthesis); Eschscholzia californica [De-Eknamkul 1992]

Substrates and products:
- S-adenosyl-L-methionine + 10-hydroxydihydrosanguinarine -> S-adenosyl-L-homocysteine + dihydrochelirubine (high substrate specificity); Eschscholzia californica [De-Eknamkul 1992]

KM:
- 0.003 mM for S-adenosyl-L-methionine; Eschscholzia californica [De-Eknamkul 1992]
- 0.01 mM for 10-Hydroxydihydrosanguinarine; Eschscholzia californica [De-Eknamkul 1992]

Molecular weight:
- 49000 Da (gel filtration); Eschscholzia californica [De-Eknamkul 1992]

pH optimum:
- 8.5; Eschscholzia californica [De-Eknamkul 1992]

Temperature optimum:
- 30-40 °C; Eschscholzia californica [De-Eknamkul 1992]

References:
[De-Eknamkul 1992] De-Eknamkul, W.; Tanahashi, T.; Zenk, M.H. Enzymic 10-hydroxylation and 10-O-methylation of dihydrosanguinarine in dihydrochelirubine formation by Eschscholtzia (1992), Phytochemistry, 31, 2713-2717.